Category: Myoclonic Encephalopathy
Organism: Homo sapiens
Source: DisGeNet, disease

Members (8):
- PMP22, POMC, RAPGEF2, SAMD12, SCN1A, SCN9A, STXBP1, TNRC6A